EC 4.2.1.47, GDP-mannose 4,6-dehydratase (SABIO-RK enzyme)
Other names: GDP-mannose 4,6-hydro-lyase (GDP-4-dehydro-6-deoxy-D-mannose-forming); guanosine 5'-diphosphate-D-mannose oxidoreductase; guanosine diphosphomannose oxidoreductase; guanosine diphosphomannose 4,6-dehydratase; GDP-D-mannose dehydratase; GDP-D-mannose 4,6-dehydratase; Gmd; GDP-mannose 4,6-hydro-lyase
Class: Lyases > Carbon-oxygen lyases > Hydro-lyases

Reactions measured:
- GDPmannose <-> H2O + GDP-4-dehydro-D-rhamnose